Regulon: HutC regulon
Species: Rhodobacter sphaeroides 2.4.1
Database: RegPrecise 3
Biological process: Histidine utilization
Effector: cis-Urocanic acid
Regulator family: GntR/Others
Regulator locus tag: RSP_2932
Regulog: HutC - Rhodobacterales
Regulator type: Transcription factor
Regulation mode: repressor
Size: 5 genes in 2 operons
Method: comparative genomics reconstruction; positions are relative to the first gene's start codon

Regulated operons:
- hutF-hutC. Site: AATTTGTGTGCACATAAT at -41 (score 4.8). Genes: hutF (RSP_2933): Formiminoglutamic iminohydrolase (EC 3.5.3.13); hutC (RSP_2932): Histidine utilization repressor, GntR family.
- hutI-hutH-hutU. Site: ATTATGTGCACACAAATT at -48 (score 4.8). Genes: hutI (RSP_2934): Imidazolonepropionase (EC 3.5.2.7); hutH (RSP_2935): Histidine ammonia-lyase (EC 4.3.1.3); hutU (RSP_2936): Urocanate hydratase (EC 4.2.1.49).
